Organism: Homo sapiens

Receptors in cell-cell communication lists:
1. LRP1 (Prolow-density lipoprotein receptor-related protein 1): listed by Baccin 2019 (via LIANA), CellTalkDB, Cellinker (via LIANA), ConnectomeDB2025, EMBRACE (via LIANA), LIANA consensus, LRdb, NicheNet v1, NicheNet v2, OmniPath ligrecextra, Ramilowski 2015, connectomeDB2020, iTALK; secreted ligand; literature supported; stimulation; PMID 11560943, 12522212
2. F3 (Tissue factor): listed by NicheNet v1; predicted
3. F7 (Coagulation factor VII): listed by NicheNet v2
4. GP1BA (Platelet glycoprotein Ib alpha chain): listed by NicheNet v1; predicted
5. GP1BB (Platelet glycoprotein Ib beta chain): listed by NicheNet v1; predicted
6. GP5 (Platelet glycoprotein V): listed by NicheNet v1; predicted
7. GP9 (Platelet glycoprotein IX): listed by NicheNet v1; predicted

Ligand: F9
Protein name: Coagulation factor IX